Ortholog: acyl-CoA (8-3)-desaturase (Delta-5 desaturase)
KEGG ortholog K10224
Symbol: FADS1
EC: 1.14.19.44

## Reactions catalysed
- 8,11,14-Eicosatrienoyl-CoA + 2 Ferrocytochrome b5 + Oxygen + 2 H+ <=> Arachidonyl-CoA + 2 Ferricytochrome b5 + 2 H2O (R11059)
- (8Z,11Z,14Z,17Z)-Icosatetraenoyl-CoA + 2 Ferrocytochrome b5 + Oxygen + 2 H+ <=> (5Z,8Z,11Z,14Z,17Z)-Icosapentaenoyl-CoA + 2 Ferricytochrome b5 + 2 H2O (R11060)
- (8Z,11Z)-Icosadienoyl-CoA + 2 Ferrocytochrome b5 + Oxygen + 2 H+ <=> (5Z,8Z,11Z)-Icosatrienoyl-CoA + 2 Ferricytochrome b5 + 2 H2O (R12169)

## Pathways
- Biosynthesis of unsaturated fatty acids (map01040)
- Metabolic pathways (map01100)
- Fatty acid metabolism (map01212)

## Functional classification
- KEGG Orthology (KO) > Brite Hierarchies > Protein families: metabolism > Lipid biosynthesis proteins
- Enzymes > 1. Oxidoreductases > 1.14  Acting on paired donors, with incorporation or reduction of molecular oxygen > 1.14.19  With oxidation of a pair of donors resulting in the reduction of O2 to two molecules of water > 1.14.19.44  acyl-CoA (8-3)-desaturase
- Lipid biosynthesis proteins > Desaturase > Front-end

## Genes in model organisms
- Homo sapiens (human): FADS1
- Mus musculus (house mouse): Fads1
- Rattus norvegicus (rat): Fads1

## References
- Cho HP et al. Cloning, expression, and fatty acid regulation of the human delta-5 desaturase. J Biol Chem 274:37335-9 (1999) doi:10.1074/jbc.274.52.37335
